CP-809,101
organism not stated, Comparative Toxicogenomics Database, MeSH C518685

Interactions in context:
- CP-809,101 binds to and results in increased activity of HTR2C protein (PMID 16949622)
